Curated chemical-gene interactions, Comparative Toxicogenomics Database
Organism: Homo sapiens

The compound results in increased activity of protein:
- CASP3, CASP9 (PMID 16540676)

The compound results in decreased expression of protein:
- CCNA2, CDC25C (PMID 16540676)

The compound results in increased expression of protein:
- CDKN1A, TP53 (PMID 16540676)

The compound results in decreased phosphorylation of protein:
- CDK1 (PMID 16540676)

Compound: 4-oxofenretinide (MeSH C494898)
